Estradiol (part 3 of 14)
Rattus norvegicus, Comparative Toxicogenomics Database, MeSH D004958

- [bisphenol A co-treated with Estradiol] results in increased expression of ATP1A1 mRNA (PMID 26496021)
- [bisphenol A co-treated with Estradiol] results in increased expression of ATP1B1 mRNA (PMID 26496021)
- [bisphenol A co-treated with Estradiol] results in decreased expression of ATP1B3 mRNA (PMID 26496021)
- [bisphenol A co-treated with Estradiol] results in decreased expression of ATP2B4 mRNA (PMID 26496021)
- [bisphenol A co-treated with Estradiol] results in increased expression of ATP2C1 mRNA (PMID 26496021)
- ATP5PO protein binds to Estradiol (PMID 10096774)
- [bisphenol A co-treated with Estradiol] results in increased expression of ATP6V1B2 mRNA (PMID 26496021)
- [estradiol 3-benzoate co-treated with [Testosterone co-treated with Estradiol]] results in decreased expression of ATP8A2 mRNA (PMID 32741896)
- [estradiol 3-benzoate co-treated with [Testosterone co-treated with Estradiol]] results in increased expression of ATP8B4 mRNA (PMID 32741896)
- [bisphenol A co-treated with Estradiol] results in decreased expression of ATRNL1 mRNA (PMID 26496021)
- [Testosterone co-treated with Estradiol] results in increased expression of B3GALT5 mRNA (PMID 32741896)
- [estradiol 3-benzoate co-treated with [Testosterone co-treated with Estradiol]] results in increased expression of B430306N03RIKL mRNA (PMID 32741896)
- [bisphenol A co-treated with Estradiol] results in decreased expression of BACC1 mRNA (PMID 26496021)
- Estradiol inhibits the reaction [Dimethylnitrosamine results in increased expression of BAD protein] (PMID 14659978)
- [Methylnitrosourea co-treated with Progesterone co-treated with Estradiol] results in decreased expression of BAD mRNA (PMID 20732338)
- [bisphenol A co-treated with Estradiol] results in decreased expression of BAMBI mRNA (PMID 26496021)
- [estradiol 3-benzoate co-treated with [Testosterone co-treated with Estradiol]] results in increased expression of BARD1 mRNA (PMID 32741896)
- [estradiol 3-benzoate co-treated with [Testosterone co-treated with Estradiol]] results in increased expression of BATF3 mRNA (PMID 32741896)
- [Estradiol co-treated with Progesterone co-treated with Methylnitrosourea] results in decreased expression of BAX protein (PMID 22465879)
- Estradiol inhibits the reaction [Cisplatin results in increased expression of BAX protein] (PMID 36567042)
- Estradiol inhibits the reaction [Corticosterone results in increased expression of BAX protein] (PMID 29625166)
- Estradiol promotes the reaction [Testosterone inhibits the reaction [Corticosterone results in increased expression of BAX protein]] (PMID 29625166)
- [Methylnitrosourea co-treated with Estradiol] results in decreased expression of BAX mRNA (PMID 20732338)
- [Methylnitrosourea co-treated with Progesterone co-treated with Estradiol] results in decreased expression of BAX mRNA (PMID 20732338)
- Testosterone promotes the reaction [Estradiol inhibits the reaction [Corticosterone results in increased expression of BAX protein]] (PMID 29625166)
- [bisphenol A co-treated with Estradiol] results in decreased expression of BCAT2 mRNA (PMID 26496021)
- [Estradiol co-treated with Progesterone co-treated with Methylnitrosourea] results in increased expression of BCL2 protein (PMID 22465879)
- Estradiol inhibits the reaction [Cisplatin results in decreased expression of BCL2 protein] (PMID 36567042)
- Estradiol inhibits the reaction [Corticosterone results in decreased expression of BCL2 protein] (PMID 29625166)
- Estradiol inhibits the reaction [Dimethylnitrosamine results in decreased expression of BCL2 protein] (PMID 14659978)
- Estradiol promotes the reaction [Testosterone inhibits the reaction [Corticosterone results in decreased expression of BCL2 protein]] (PMID 29625166)
- [Fulvestrant co-treated with Estradiol] results in increased expression of BCL2 protein (PMID 16951259)
- [Methylnitrosourea co-treated with Estradiol] results in increased expression of BCL2 mRNA (PMID 20732338)
- [Methylnitrosourea co-treated with Progesterone co-treated with Estradiol] results in increased expression of BCL2 mRNA (PMID 20732338)
- [norethindrone enanthate co-treated with Estradiol] results in decreased expression of BCL2 mRNA (PMID 18829022)
- [Progesterone co-treated with Estradiol] results in decreased expression of BCL2 mRNA (PMID 18829022)
- Testosterone promotes the reaction [Estradiol inhibits the reaction [Corticosterone results in decreased expression of BCL2 protein]] (PMID 29625166)
- Estradiol inhibits the reaction [Dimethylnitrosamine results in decreased expression of BCL2L1 protein] (PMID 14659978)
- [estradiol 3-benzoate co-treated with [Testosterone co-treated with Estradiol]] results in increased expression of BCL3 mRNA (PMID 32741896)
- [bisphenol A co-treated with Estradiol] results in decreased expression of BCORL1 mRNA (PMID 26496021)
- [bisphenol A co-treated with Estradiol] results in decreased expression of BCS1L mRNA (PMID 26496021)
- [BDNF protein co-treated with MF63 compound co-treated with Estradiol] inhibits the reaction [Paraquat results in increased phosphorylation of MAPT protein] (PMID 32738378)
- [BDNF protein co-treated with MF63 compound] promotes the reaction [Estradiol inhibits the reaction [Paraquat results in increased phosphorylation of MAPT protein]] (PMID 32738378)
- [Estradiol co-treated with MF63 compound] inhibits the reaction [Paraquat results in decreased expression of BDNF protein] (PMID 32738378)
- Estradiol inhibits the reaction [Excitatory Amino Acid Agonists results in decreased expression of BDNF mRNA] (PMID 29425760)
- Estradiol inhibits the reaction [Paraquat results in decreased expression of BDNF protein] (PMID 32738378)
- Progesterone inhibits the reaction [Estradiol results in increased expression of BDNF protein] (PMID 15570173)
- [bisphenol A co-treated with Estradiol] results in decreased expression of BEX3 mRNA (PMID 26496021)
- [estradiol 3-benzoate co-treated with [Testosterone co-treated with Estradiol]] results in decreased expression of BEX4 mRNA (PMID 32741896)
- [bisphenol A co-treated with Estradiol] results in increased expression of BICD1 mRNA (PMID 26496021)
- [bisphenol A co-treated with Estradiol] results in decreased expression of BICD2 mRNA (PMID 26496021)
- [bisphenol A co-treated with Estradiol] results in increased expression of BIRC2 mRNA (PMID 26496021)
- [estradiol 3-benzoate co-treated with [Testosterone co-treated with Estradiol]] results in increased expression of BIRC3 mRNA (PMID 32741896)
- BMP15 protein inhibits the reaction [IGF1 protein promotes the reaction [FSHB protein results in increased abundance of Estradiol]] (PMID 22067323)
- BMP2 protein inhibits the reaction [IGF1 protein promotes the reaction [FSHB protein results in increased abundance of Estradiol]] (PMID 22067323)
- [BMP2 protein results in increased expression of CYP19A1 mRNA] promotes the reaction [FSHB protein results in increased abundance of Estradiol] (PMID 22067323)
- [bisphenol A co-treated with Estradiol] results in increased expression of BMP3 mRNA (PMID 26496021)
- [Testosterone co-treated with Estradiol] results in increased expression of BMP3 mRNA (PMID 32741896)
- BMP4 protein inhibits the reaction [IGF1 protein promotes the reaction [FSHB protein results in increased abundance of Estradiol]] (PMID 22067323)
- [BMP4 protein results in increased expression of CYP19A1 mRNA] promotes the reaction [FSHB protein results in increased abundance of Estradiol] (PMID 22067323)
- [bisphenol A co-treated with Estradiol] results in increased expression of BMP6 mRNA (PMID 26496021)
- BMP6 protein inhibits the reaction [IGF1 protein promotes the reaction [FSHB protein results in increased abundance of Estradiol]] (PMID 22067323)
- [bisphenol A co-treated with Estradiol] results in decreased expression of BMP7 mRNA (PMID 26496021)
- BMP7 protein inhibits the reaction [IGF1 protein promotes the reaction [FSHB protein results in increased abundance of Estradiol]] (PMID 22067323)
- [BMP7 protein results in increased expression of CYP19A1 mRNA] promotes the reaction [FSHB protein results in increased abundance of Estradiol] (PMID 22067323)
- [estradiol 3-benzoate co-treated with [Testosterone co-treated with Estradiol]] results in decreased expression of BMP7 mRNA (PMID 32741896)
- [Testosterone co-treated with Estradiol] results in decreased expression of BMP7 mRNA (PMID 32741896)
- [estradiol 3-benzoate co-treated with [Testosterone co-treated with Estradiol]] results in increased expression of BMPER mRNA (PMID 32741896)
- [bisphenol A co-treated with Estradiol] results in decreased expression of BMPR1B mRNA (PMID 26496021)
- [bisphenol A co-treated with Estradiol] results in decreased expression of BRI3BP mRNA (PMID 26496021)
- [estradiol 3-benzoate co-treated with [Testosterone co-treated with Estradiol]] results in increased expression of BRINP3 mRNA (PMID 32741896)
- [bisphenol A co-treated with Estradiol] results in decreased expression of BRPF1 mRNA (PMID 26496021)
- [bisphenol A co-treated with Estradiol] results in increased expression of BRSK2 mRNA (PMID 26496021)
- [bisphenol A co-treated with Estradiol] results in increased expression of BST1 mRNA (PMID 26496021)
- [estradiol 3-benzoate co-treated with [Testosterone co-treated with Estradiol]] results in increased expression of BST1 mRNA (PMID 32741896)
- [bisphenol A co-treated with Estradiol] results in increased expression of BTC mRNA (PMID 26496021)
- [estradiol 3-benzoate co-treated with [Testosterone co-treated with Estradiol]] results in increased expression of BTK mRNA (PMID 32741896)
- [estradiol 3-benzoate co-treated with [Testosterone co-treated with Estradiol]] results in increased expression of BTLA mRNA (PMID 32741896)
- [estradiol 3-benzoate co-treated with [Testosterone co-treated with Estradiol]] results in decreased expression of BTN2A2 mRNA (PMID 32741896)
- [estradiol 3-benzoate co-treated with [Testosterone co-treated with Estradiol]] results in increased expression of BTNL9 mRNA (PMID 32741896)
- [estradiol 3-benzoate co-treated with [Testosterone co-treated with Estradiol]] results in increased expression of BUB1B mRNA (PMID 32741896)
- [bisphenol A co-treated with Estradiol] results in increased expression of BZW1 mRNA (PMID 26496021)
- [bisphenol A co-treated with Estradiol] results in increased expression of C13H1ORF105 mRNA (PMID 26496021)
- [estradiol 3-benzoate co-treated with [Testosterone co-treated with Estradiol]] results in increased expression of C1QA mRNA (PMID 32741896)
- [estradiol 3-benzoate co-treated with [Testosterone co-treated with Estradiol]] results in increased expression of C1QB mRNA (PMID 32741896)
- [estradiol 3-benzoate co-treated with [Testosterone co-treated with Estradiol]] results in increased expression of C1QC mRNA (PMID 32741896)
- [estradiol 3-benzoate co-treated with [Testosterone co-treated with Estradiol]] results in increased expression of C1R mRNA (PMID 32741896)
- [estradiol 3-benzoate co-treated with [Testosterone co-treated with Estradiol]] results in increased expression of C1S mRNA (PMID 32741896)
- [estradiol 3-benzoate co-treated with [Testosterone co-treated with Estradiol]] results in increased expression of C1S-PS1 mRNA (PMID 32741896)
- [estradiol 3-benzoate co-treated with [Testosterone co-treated with Estradiol]] results in increased expression of C2 mRNA (PMID 32741896)
- [bisphenol A co-treated with Estradiol] results in increased expression of C2H4ORF33 mRNA (PMID 26496021)
- 11-fluoro-7-(14,14,15,15-pentafluoro-6-methyl-10-thia-6-azapentadecyl)estra-1,3-5(10)-triene-3,17-diol inhibits the reaction [Estradiol results in increased expression of C3 mRNA] (PMID 22127542)
- [estradiol 3-benzoate co-treated with [Testosterone co-treated with Estradiol]] results in increased expression of C3 mRNA (PMID 32741896)
- Genistein inhibits the reaction [Estradiol affects the expression of C3 mRNA] (PMID 17049845)
- Progesterone inhibits the reaction [Estradiol affects the expression of C3 mRNA] (PMID 24777823)
- [estradiol 3-benzoate co-treated with [Testosterone co-treated with Estradiol]] results in increased expression of C3AR1 mRNA (PMID 32741896)
- [estradiol 3-benzoate co-treated with [Testosterone co-treated with Estradiol]] results in increased expression of C4A mRNA (PMID 32741896)
- [estradiol 3-benzoate co-treated with [Testosterone co-treated with Estradiol]] results in increased expression of C4B mRNA (PMID 32741896)
- [estradiol 3-benzoate co-treated with [Testosterone co-treated with Estradiol]] results in increased expression of C5AR2 mRNA (PMID 32741896)
- [bisphenol A co-treated with Estradiol] results in increased expression of C5H1ORF210 mRNA (PMID 26496021)
- [estradiol 3-benzoate co-treated with [Testosterone co-treated with Estradiol]] results in increased expression of C6 mRNA (PMID 32741896)
- [estradiol 3-benzoate co-treated with [Testosterone co-treated with Estradiol]] results in increased expression of C7 mRNA (PMID 32741896)
- [estradiol 3-benzoate co-treated with [Testosterone co-treated with Estradiol]] results in decreased expression of CABP4 mRNA (PMID 32741896)
- [bisphenol A co-treated with Estradiol] results in decreased expression of CACNA1D mRNA (PMID 26496021)
- [estradiol 3-benzoate co-treated with [Testosterone co-treated with Estradiol]] results in increased expression of CACNG6 mRNA (PMID 32741896)
- [bisphenol A co-treated with Estradiol] results in decreased expression of CADM1 mRNA (PMID 26496021)
- [bisphenol A co-treated with Estradiol] results in increased expression of CALM2 mRNA (PMID 26496021)
- [bisphenol A co-treated with Estradiol] results in increased expression of CAMK2D mRNA (PMID 26496021)
- [bisphenol A co-treated with Estradiol] results in decreased expression of CAMK2G mRNA (PMID 26496021)
- [estradiol 3-benzoate co-treated with [Testosterone co-treated with Estradiol]] results in increased expression of CAMP mRNA (PMID 32741896)
- [bisphenol A co-treated with Estradiol] results in decreased expression of CAND1 mRNA (PMID 26496021)
- [bisphenol A co-treated with Estradiol] results in increased expression of CAPN13 mRNA (PMID 26496021)
- [bisphenol A co-treated with Estradiol] results in increased expression of CAPN5 mRNA (PMID 26496021)
- [bisphenol A co-treated with Estradiol] results in increased expression of CAPZA1-PS1 mRNA (PMID 26496021)
- [bisphenol A co-treated with Estradiol] results in increased expression of CAR12 mRNA (PMID 26496021)
- [estradiol 3-benzoate co-treated with [Testosterone co-treated with Estradiol]] results in increased expression of CAR4 mRNA (PMID 32741896)
- [estradiol 3-benzoate co-treated with [Testosterone co-treated with Estradiol]] results in increased expression of CARD11 mRNA (PMID 32741896)
- [estradiol 3-benzoate co-treated with [Testosterone co-treated with Estradiol]] results in increased expression of CARD14 mRNA (PMID 32741896)
- [bisphenol A co-treated with Estradiol] results in decreased expression of CASK mRNA (PMID 26496021)
- [estradiol 3-benzoate co-treated with [Testosterone co-treated with Estradiol]] results in increased expression of CASP1 mRNA (PMID 32741896)
- [estradiol 3-benzoate co-treated with [Testosterone co-treated with Estradiol]] results in increased expression of CASP12 mRNA (PMID 32741896)
- Acetylcysteine inhibits the reaction [Estradiol results in increased activity of CASP3 protein] (PMID 15545282)
- [alpha-Tocopherol co-treated with beta-Tocopherol co-treated with gamma-Tocopherol co-treated with delta-tocopherol] affects the reaction [Estradiol affects the expression of CASP3 protein] (PMID 22389237)
- [Caspase Inhibitors results in decreased activity of CASP8 protein] inhibits the reaction [Estradiol results in increased activity of CASP3 protein] (PMID 15545282)
- Eicosapentaenoic Acid inhibits the reaction [Estradiol results in decreased expression of CASP3 protein] (PMID 36774993)
- [Estradiol co-treated with Progesterone co-treated with Methylnitrosourea] results in decreased activity of CASP3 protein (PMID 22465879)
- Estradiol inhibits the reaction [Cisplatin results in increased expression of CASP3 protein] (PMID 36567042)
- Estradiol inhibits the reaction [Corticosterone results in increased cleavage of CASP3 protein] (PMID 29625166)
- Estradiol inhibits the reaction [Excitatory Amino Acid Agonists results in increased expression of CASP3 protein modified form] (PMID 29425760)
- Estradiol promotes the reaction [Testosterone inhibits the reaction [Corticosterone results in increased cleavage of CASP3 protein]] (PMID 29625166)
- Fulvestrant inhibits the reaction [Estradiol results in increased activity of CASP3 protein] (PMID 23788033)
- [Methylnitrosourea co-treated with Estradiol] results in decreased expression of CASP3 mRNA (PMID 20732338)
- [Methylnitrosourea co-treated with Progesterone co-treated with Estradiol] results in decreased expression of CASP3 mRNA (PMID 20732338)
- pimagedine inhibits the reaction [Estradiol results in increased activity of CASP3 protein] (PMID 15545282)
- [Resveratrol co-treated with Estradiol] results in increased activity of CASP3 protein (PMID 24894866)
- Tamoxifen inhibits the reaction [Estradiol results in increased activity of CASP3 protein] (PMID 15545282)
- Testosterone promotes the reaction [Estradiol inhibits the reaction [Corticosterone results in increased cleavage of CASP3 protein]] (PMID 29625166)
- [Resveratrol co-treated with Estradiol] results in increased activity of CASP7 protein (PMID 24894866)
- [Estradiol co-treated with Progesterone co-treated with Methylnitrosourea] results in decreased activity of CASP8 protein (PMID 22465879)
- Estradiol inhibits the reaction [Corticosterone results in increased cleavage of CASP8 protein] (PMID 29625166)
- Estradiol promotes the reaction [Testosterone inhibits the reaction [Corticosterone results in increased cleavage of CASP8 protein]] (PMID 29625166)
- [Methylnitrosourea co-treated with Progesterone co-treated with Estradiol] results in decreased expression of CASP8 mRNA (PMID 20732338)
- Testosterone promotes the reaction [Estradiol inhibits the reaction [Corticosterone results in increased cleavage of CASP8 protein]] (PMID 29625166)
- [Methylnitrosourea co-treated with Progesterone co-treated with Estradiol] results in decreased expression of CASP9 mRNA (PMID 20732338)
- [bisphenol A co-treated with Estradiol] results in decreased expression of CASQ2 mRNA (PMID 26496021)
- [estradiol 3-benzoate co-treated with [Testosterone co-treated with Estradiol]] results in increased expression of CASS4 mRNA (PMID 32741896)
- Butylated Hydroxyanisole inhibits the reaction [Estradiol results in increased activity of CAT protein] (PMID 19526586)
- [bisphenol A co-treated with Estradiol] results in increased expression of CATSPERG1 mRNA (PMID 26496021)
- [Estradiol co-treated with bisphenol A] results in decreased expression of CAV1 mRNA (PMID 35700937)
- [bisphenol A co-treated with Estradiol] results in increased expression of CBR1 mRNA (PMID 26496021)
- [bisphenol A co-treated with Estradiol] results in increased expression of CCDC153 mRNA (PMID 26496021)
- [estradiol 3-benzoate co-treated with [Testosterone co-treated with Estradiol]] results in decreased expression of CCDC162 mRNA (PMID 32741896)
- [estradiol 3-benzoate co-treated with [Testosterone co-treated with Estradiol]] results in increased expression of CCDC170 mRNA (PMID 32741896)
- [bisphenol A co-treated with Estradiol] results in increased expression of CCDC182 mRNA (PMID 26496021)
- [bisphenol A co-treated with Estradiol] results in increased expression of CCDC34 mRNA (PMID 26496021)
- [estradiol 3-benzoate co-treated with [Testosterone co-treated with Estradiol]] results in increased expression of CCDC80 mRNA (PMID 32741896)
- [estradiol 3-benzoate co-treated with [Testosterone co-treated with Estradiol]] results in increased expression of CCDC82 mRNA (PMID 32741896)
- [Testosterone co-treated with Estradiol] results in increased expression of CCDC88B mRNA (PMID 32741896)
- [estradiol 3-benzoate co-treated with [Testosterone co-treated with Estradiol]] results in increased expression of CCL11 mRNA (PMID 32741896)
- [estradiol 3-benzoate co-treated with [Testosterone co-treated with Estradiol]] results in increased expression of CCL12 mRNA (PMID 32741896)
- [bisphenol A co-treated with Estradiol] results in increased expression of CCL19 mRNA (PMID 26496021)
- [estradiol 3-benzoate co-treated with [Testosterone co-treated with Estradiol]] results in increased expression of CCL19 mRNA (PMID 32741896)
- [estradiol 3-benzoate co-treated with [Testosterone co-treated with Estradiol]] results in increased expression of CCL2 mRNA (PMID 32741896)
- [Estradiol co-treated with Progesterone] results in decreased expression of CCL2 mRNA (PMID 21277368)
- [Estradiol co-treated with Progesterone] results in decreased expression of CCL2 protein (PMID 21277368)
- Estradiol inhibits the reaction [Estrogens deficiency results in increased expression of CCL2 protein] (PMID 19553526)
- [bisphenol A co-treated with Estradiol] results in increased expression of CCL25 mRNA (PMID 26496021)
- [estradiol 3-benzoate co-treated with [Testosterone co-treated with Estradiol]] results in increased expression of CCL28 mRNA (PMID 32741896)
- [estradiol 3-benzoate co-treated with [Testosterone co-treated with Estradiol]] results in increased expression of CCL3 mRNA (PMID 32741896)
- [Estradiol co-treated with Progesterone] results in increased expression of CCL3 mRNA (PMID 21277368)
- Estradiol inhibits the reaction [Estrogens deficiency results in increased expression of CCL3 protein] (PMID 19553526)
- [estradiol 3-benzoate co-treated with [Testosterone co-treated with Estradiol]] results in increased expression of CCL4 mRNA (PMID 32741896)
- [estradiol 3-benzoate co-treated with [Testosterone co-treated with Estradiol]] results in increased expression of CCL5 mRNA (PMID 32741896)
- [Estradiol co-treated with Progesterone] results in decreased expression of CCL5 mRNA (PMID 21277368)
- [Estradiol co-treated with Progesterone] results in decreased expression of CCL5 protein (PMID 21277368)
- [estradiol 3-benzoate co-treated with [Testosterone co-treated with Estradiol]] results in increased expression of CCL6 mRNA (PMID 32741896)
- [estradiol 3-benzoate co-treated with [Testosterone co-treated with Estradiol]] results in increased expression of CCL7 mRNA (PMID 32741896)
- [estradiol 3-benzoate co-treated with [Testosterone co-treated with Estradiol]] results in increased expression of CCN2 mRNA (PMID 32741896)
- [bisphenol A co-treated with Estradiol] results in increased expression of CCN3 mRNA (PMID 26496021)
- [estradiol 3-benzoate co-treated with [Testosterone co-treated with Estradiol]] results in increased expression of CCNA2 mRNA (PMID 32741896)
- [estradiol 3-benzoate co-treated with [Testosterone co-treated with Estradiol]] results in increased expression of CCNB1 mRNA (PMID 32741896)
- [estradiol 3-benzoate co-treated with [Testosterone co-treated with Estradiol]] results in increased expression of CCNB2 mRNA (PMID 32741896)
- Methylcholanthrene inhibits the reaction [Estradiol results in increased expression of CCNB2 mRNA] (PMID 26372666)
- [Methylnitrosourea co-treated with Estradiol] results in increased expression of CCND1 mRNA (PMID 20732338)
- [Methylnitrosourea co-treated with Estradiol] results in increased expression of CCND1 protein (PMID 20732338)
- [Methylnitrosourea co-treated with Progesterone co-treated with Estradiol] results in increased expression of CCND1 mRNA (PMID 20732338)
- [Methylnitrosourea co-treated with Progesterone co-treated with Estradiol] results in increased expression of CCND1 protein (PMID 20732338)
- [Estradiol co-treated with Testosterone] results in increased expression of CCNG1 mRNA (PMID 11375906)
- [estradiol 3-benzoate co-treated with [Testosterone co-treated with Estradiol]] results in increased expression of CCR3 mRNA (PMID 32741896)
- [estradiol 3-benzoate co-treated with [Testosterone co-treated with Estradiol]] results in increased expression of CCR5 mRNA (PMID 32741896)
- [estradiol 3-benzoate co-treated with [Testosterone co-treated with Estradiol]] results in increased expression of CCR6 mRNA (PMID 32741896)
- [estradiol 3-benzoate co-treated with [Testosterone co-treated with Estradiol]] results in increased expression of CCRL2 mRNA (PMID 32741896)
- [bisphenol A co-treated with Estradiol] results in increased expression of CCSER1 mRNA (PMID 26496021)
- [bisphenol A co-treated with Estradiol] results in decreased expression of CCT6A mRNA (PMID 26496021)
- [bisphenol A co-treated with Estradiol] results in increased expression of CCT6A-PS2 mRNA (PMID 26496021)
- [estradiol 3-benzoate co-treated with [Testosterone co-treated with Estradiol]] results in increased expression of CD163 mRNA (PMID 32741896)
- [estradiol 3-benzoate co-treated with [Testosterone co-treated with Estradiol]] results in increased expression of CD177 mRNA (PMID 32741896)
- [estradiol 3-benzoate co-treated with [Testosterone co-treated with Estradiol]] results in increased expression of CD19 mRNA (PMID 32741896)
- [estradiol 3-benzoate co-treated with [Testosterone co-treated with Estradiol]] results in increased expression of CD200R1 mRNA (PMID 32741896)
- [estradiol 3-benzoate co-treated with [Testosterone co-treated with Estradiol]] results in increased expression of CD22 mRNA (PMID 32741896)
- [Testosterone co-treated with Estradiol] results in increased expression of CD22 mRNA (PMID 32741896)
- [estradiol 3-benzoate co-treated with [Testosterone co-treated with Estradiol]] results in increased expression of CD226 mRNA (PMID 32741896)
- [estradiol 3-benzoate co-treated with [Testosterone co-treated with Estradiol]] results in increased expression of CD274 mRNA (PMID 32741896)
- [bisphenol A co-treated with Estradiol] results in decreased expression of CD2BP2 mRNA (PMID 26496021)
- [estradiol 3-benzoate co-treated with [Testosterone co-treated with Estradiol]] results in increased expression of CD300A mRNA (PMID 32741896)
- [estradiol 3-benzoate co-treated with [Testosterone co-treated with Estradiol]] results in increased expression of CD300C2 mRNA (PMID 32741896)
- [estradiol 3-benzoate co-treated with [Testosterone co-treated with Estradiol]] results in increased expression of CD300LD mRNA (PMID 32741896)
- [estradiol 3-benzoate co-treated with [Testosterone co-treated with Estradiol]] results in increased expression of CD300LE mRNA (PMID 32741896)
- [estradiol 3-benzoate co-treated with [Testosterone co-treated with Estradiol]] results in increased expression of CD300LF mRNA (PMID 32741896)
- [estradiol 3-benzoate co-treated with [Testosterone co-treated with Estradiol]] results in increased expression of CD36 mRNA (PMID 32741896)
- [estradiol 3-benzoate co-treated with [Testosterone co-treated with Estradiol]] results in increased expression of CD3E mRNA (PMID 32741896)
- [Estradiol co-treated with Progesterone] results in decreased expression of CD3E mRNA (PMID 21277368)
- [Estradiol co-treated with Progesterone] results in decreased expression of CD3E protein (PMID 21277368)
- [estradiol 3-benzoate co-treated with [Testosterone co-treated with Estradiol]] results in increased expression of CD4 mRNA (PMID 32741896)
- [estradiol 3-benzoate co-treated with [Testosterone co-treated with Estradiol]] results in increased expression of CD48 mRNA (PMID 32741896)
- [estradiol 3-benzoate co-treated with [Testosterone co-treated with Estradiol]] results in increased expression of CD53 mRNA (PMID 32741896)
- [Testosterone co-treated with Estradiol] results in increased expression of CD55 mRNA (PMID 32741896)
- [estradiol 3-benzoate co-treated with [Testosterone co-treated with Estradiol]] results in increased expression of CD5L mRNA (PMID 32741896)
- [estradiol 3-benzoate co-treated with [Testosterone co-treated with Estradiol]] results in increased expression of CD68 mRNA (PMID 32741896)
- [Estradiol co-treated with Progesterone] results in decreased expression of CD68 mRNA (PMID 21277368)
- [estradiol 3-benzoate co-treated with [Testosterone co-treated with Estradiol]] results in increased expression of CD72 mRNA (PMID 32741896)
- [estradiol 3-benzoate co-treated with [Testosterone co-treated with Estradiol]] results in increased expression of CD74 mRNA (PMID 32741896)
- [bisphenol A co-treated with Estradiol] results in increased expression of CDC14A mRNA (PMID 26496021)
- [bisphenol A co-treated with Estradiol] results in decreased expression of CDC14B mRNA (PMID 26496021)
- [bisphenol A co-treated with Estradiol] results in increased expression of CDC7 mRNA (PMID 26496021)
- [bisphenol A co-treated with Estradiol] results in increased expression of CDCA2 mRNA (PMID 26496021)
- [estradiol 3-benzoate co-treated with [Testosterone co-treated with Estradiol]] results in increased expression of CDCA3 mRNA (PMID 32741896)
- [estradiol 3-benzoate co-treated with [Testosterone co-treated with Estradiol]] results in increased expression of CDH15 mRNA (PMID 32741896)
- [bisphenol A co-treated with Estradiol] results in decreased expression of CDH7 mRNA (PMID 26496021)
- [estradiol 3-benzoate co-treated with [Testosterone co-treated with Estradiol]] results in decreased expression of CDH7 mRNA (PMID 32741896)
- [bisphenol A co-treated with Estradiol] results in decreased expression of CDK18 mRNA (PMID 26496021)
- [bisphenol A co-treated with Estradiol] results in decreased expression of CDK6 mRNA (PMID 26496021)
- [estradiol 3-benzoate co-treated with [Testosterone co-treated with Estradiol]] results in decreased expression of CDKL4 mRNA (PMID 32741896)
- [bisphenol A co-treated with Estradiol] results in increased expression of CDKN1A mRNA (PMID 26496021)
- Estradiol inhibits the reaction [Cisplatin results in increased expression of CDKN1A protein] (PMID 36567042)
